Organism: Saccharomyces cerevisiae S288C
EC: 2.7.1.32
Location: Cytoplasm
General function: Involved in phosphotransferase activity, alcohol group as acceptor
Specific function: Responsible for phosphatidylcholine synthesis via the CDP-choline pathway. Also exhibits ethanolamine kinase activity but at 14% efficiency compared with choline

Reactions
Choline + Adenosine triphosphate => ADP + hydron + Phosphorylcholine
Adenosine triphosphate + Choline <=> Phosphorylcholine + hydron + ADP
Adenosine triphosphate + Ethanolamine => hydron + ADP + O-Phosphoethanolamine

Pathways
Choline metabolism (PW002494); Glycerophospholipid metabolism (PW002493); Lysolipid incorporation into ER (PW002532); Lysolipid incorporation into ER PC(10:0/10:0) (PW002780); Lysolipid incorporation into ER PC(14:0/14:0) (PW002783); Glycerophospholipid metabolism (ec00564)

Metabolites
Ethanolamine; Adenosine triphosphate; O-Phosphoethanolamine; Phosphorylcholine; Choline; hydron; ADP

References
PMID 2536698, PMID 9169871, PMID 17322287, PMID 12105205, PMID 14562106, PMID 15665377, PMID 17563356, PMID 18086883, PMID 18407956

Protein: Choline kinase (CKI1, YLR133W, UniProt P20485)